Candidate Mus musculus genes, from OCR of the figure and alias matching: Tgfbr2, Smad2, Smad3, Smad5, Smad1

Caption: TGFβ bound TGFβRII recruits TGFβRI (ALK5 or ALK1), forms a heteromeric complex, and phosphorylates TGFβRI. The phosphorylated ALK5 and ALK1 phosphorylate Smad 2/3 and Smad 1/5/8, respectively. Activated Smad2/3 promotes the quiescence of EC, while activated Smad 1/5/8 promote EC proliferation and migration. Endoglin is phosphorylated by TGFβRII and ALK5/ALK1 complex and phosphorylated endoglin by ALK1 modulates ALK1 dependent EC growth and adhesion []. In addition, endoglin participate in none-cananical signaling pathways such as MAPK pathways. Our recent studies showed that appropriate expression of endoglin in EC is essential for attenuation of MAPK/ERKs pathway and regulation of their angiogenic properties [].
Paper: PECAM-1 Isoforms, eNOS, and Endoglin Axis in Regulation of Angiogenesis. SunYoung Park, et al. Clin Sci (Lond). ;129(3):217-234. PMC4716661, F7
Pathway figure: PECAM-1 Isoforms, eNOS, and Endoglin Axis in Regulation of Angiogenesis
